# AFDX384
Type: synthetic organic

Targets:
M1 receptor [CHRM1] (antagonist, selective; pKi 7.5; human; PMID 1994002)
M2 receptor [CHRM2] (antagonist, selective; pKi 8.1-8.2; human; PMID 1994002, 27085897)
M3 receptor [CHRM3] (antagonist; pKi 7.2; human; PMID 1994002)
M4 receptor [CHRM4] (antagonist, selective; pKi 7.3-8.0; human; PMID 1994002, 27085897)
M5 receptor [CHRM5] (antagonist; pKi 6.3; human; PMID 1994002)